Brilliant blue G Drug Metabolism (SMP0130733, PW132401)

Organism: Homo sapiens
Category: Metabolic

Description:
Brilliant blue G is a drug that is not metabolized by the human body as determined by current research and biotransformer analysis. Brilliant blue G passes through the liver and is then excreted from the body mainly through the kidney.

Proteins:
Solute carrier organic anion transporter family member 1B1 (SLCO1B1, Q9Y6L6)

Compounds and other labels in the diagram:
Liver

References:
PMID 29126136, PMID 10358072, PMID 10601278, PMID 10644574